Organism: Pseudomonas aeruginosa PAO1
General function: Involved in oxidoreductase activity
Specific function: Involved in the breakdown of putrescine via the oxidation of L-glutamylputrescine

Pathways
Arginine and proline metabolism (pae00330)

Metabolites
4-(γ-glutamylamino)butanal; Ammonia; Ammonium; gamma-Glutamyl-gamma-butyraldehyde; gamma-Glutamyl-L-putrescine; Hydrogen ion; Hydrogen peroxide; Oxygen; Water

Gene Ontology
Function: catalytic activity; oxidoreductase activity

Protein: Gamma-glutamylputrescine oxidoreductase (puuB, PA2776); also called Gamma-Glu-Put oxidase, Gamma-glutamylputrescine oxidase